Pathway: urea degradation
Organism: Rhizobium leguminosarum bv. trifolii (strain WSM2304)

Class: Nitrogen metabolism

Sub-pathway: CO(2) and NH(3) from urea (urease route)
Step 1 of 1: Urease subunit gamma, gene ureA (Rleg2_3056), UniProt B5ZMP5, EC 3.5.1.5
  urea + 2 H2O + H(+) = hydrogencarbonate + 2 NH4(+) [RHEA:20557]
  Location: Cytoplasm
  Evidence for the pathway: by sequence model
Step 1 of 1: Urease subunit beta, gene ureB (Rleg2_3054), UniProt B5ZMP3, EC 3.5.1.5
  urea + 2 H2O + H(+) = hydrogencarbonate + 2 NH4(+) [RHEA:20557]
  Location: Cytoplasm
  Evidence for the pathway: by sequence model
Step 1 of 1: Urease subunit alpha, gene ureC (Rleg2_3051), UniProt B5ZMP0, EC 3.5.1.5
  urea + 2 H2O + H(+) = hydrogencarbonate + 2 NH4(+) [RHEA:20557]
  Cofactors: Ni cation
  Location: Cytoplasm
  Evidence for the pathway: by sequence model
